NGF-mediated regulation of the NGFR and NTRK1 signaling pathways
Role of NGF and its receptors in wound healing (Review). Zhenxing Liu, et al. Exp Ther Med. 2021 Jun;21(6):599. PMC8056114, F1

NGF-mediated regulation of the NGFR and NTRK1 signaling pathways. NGF binds to the extracellular domain of NTRK1 with high affinity, resulting in dimerization of NTRK1 and activation of its intracellular kinase. NTRK1 signaling is best characterized by activation of the three main downstream signal transduction pathways, the MAPK/ERK, PI3K/Akt and PLC-γ signaling pathways, which results in the differentiation and survival of neurites. NGF binds to NGFR with low affinity. NGFR activation involves different molecular mechanisms in different types of cells and tissue environments, and exerts effects via the NF-κB, JNK and ceramide signaling pathways, resulting in apoptosis, survival and inflammation. Interactions of NGFR with sortilin allow the high-affinity binding of proNGF. Subsequent activation of the Ras/MAPK pathway results in apoptosis. Interactions of NGFR with Nogo-R and LINGO-1 play roles in the regulation of growth. Activation of RhoA by the displacement of Rho-GDI inhibits neurite outgrowth from postnatal sensory neurons and cerebellar neurons. NGF, nerve growth factor; NTRK1, tropomyosin-related kinase receptor 1; MAPK/ERK, mitogen-activated protein kinase/extracellular signal-regulated protein kinase; PI3K/Akt, phosphatidylinositol-3-kinase/serine protein kinase; PLC-γ, phospholipase C-γ; NF-κB, nuclear transcription factor-kappa B; JNK, Jun N-terminal kinase; CR, cysteine-rich; Nogo-R, Nogo receptor; LINGO-1, leucine-rich repeat and immunoglobulin-like domain-containing protein-1.

Text mining of the figure suggests these Homo sapiens genes: NGF, NGFR, NTRK1, CR1, LRR1, CR2, LINGO1, RHO, GAB1
